Organism: Homo sapiens
Source: UniProt family, family

Members (5):
1. EEF2KMT, FAM86B1, FAM86B2, FAM86C1P, FAM86C2P

Category: Class I-like SAM-binding methyltransferase superfamily, EEF2KMT